AMP nucleosidase
Rhea reaction RHEA:20129

Enzyme classification: EC 3.2.2.4, AMP nucleosidase
Equation: AMP + H2O = D-ribose 5-phosphate + adenine
Left side:
- AMP [adenosine 5'-monophosphate(2−)]: CHEBI:456215; formula C10H12N5O7P, charge -2; SMILES Nc1ncnc2c1ncn2[C@@H]1O[C@H](COP(=O)([O-])[O-])[C@@H](O)[C@H]1O
- H2O [water]: CHEBI:15377; formula H2O, charge 0; SMILES O
Right side:
- D-ribose 5-phosphate [D-ribofuranose 5-phosphate(2−)]: CHEBI:78346; formula C5H9O8P, charge -2; SMILES O=P([O-])([O-])OC[C@H]1OC(O)[C@H](O)[C@@H]1O
- adenine: CHEBI:16708; formula C5H5N5, charge 0; SMILES Nc1ncnc2[nH]cnc12
Reaction SMILES (left to right): NC1=NC=NC2=C1N=CN2[C@@H]1O[C@H](COP(=O)([O-])[O-])[C@@H](O)[C@H]1O.[H]O[H]>>O=P([O-])([O-])OC[C@H]1OC(O)[C@H](O)[C@@H]1O.NC1=C2N=CNC2=NC=N1
Status: approved, chemically balanced.
Gene Ontology function: GO:0008714 AMP nucleosidase activity
Cross-references: EcoCyc AMP-NUCLEOSID-RXN; MetaCyc AMP-NUCLEOSID-RXN; KEGG R00182

Enzymes curated in Swiss-Prot (7 proteins, 5 organisms):
- Escherichia coli (strain K12): ppnN, Pyrimidine/purine nucleotide 5'-monophosphate nucleosidase (P0ADR8; experimental; PMID:27941785); amn, AMP nucleosidase (P0AE12; experimental; PMID:7000783)
- Pseudomonas aeruginosa (strain ATCC 15692 / DSM 22644 / CIP 104116 / JCM 14847 / LMG 12228 / 1C / PRS 101 / PAO1): PA4923, Cytokinin riboside 5'-monophosphate phosphoribohydrolase (P48636; experimental; PMID:29901273)
- Escherichia coli O157:H7: ppnN, Pyrimidine/purine nucleotide 5'-monophosphate nucleosidase (P0ADS0; by similarity); amn, AMP nucleosidase (P0AE13; by sequence model)
- Escherichia coli O6:H1 (strain CFT073 / ATCC 700928 / UPEC): ppnN, Pyrimidine/purine nucleotide 5'-monophosphate nucleosidase (P0ADR9; by similarity)
- Shigella flexneri: ppnN, Pyrimidine/purine nucleotide 5'-monophosphate nucleosidase (P0ADS1; by similarity)

Literature: PMID:7000783, PMID:13428783, PMID:27941785
